Category: Pyrimidine biosynthesis
Organism: Homo sapiens
Source: UniProt keyword, keyword

Members (7):
1. CAD, CMPK1, CMPK2, CTPS1, CTPS2, DHODH, UMPS